Equation: 2 L-arginine = N-amidino-L-arginine + L-ornithine
Participants:
- 2 x L-arginine [L-argininium(1+)]: CHEBI:32682; formula C6H15N4O2, charge 1; SMILES NC(=[NH2+])NCCC[C@H]([NH3+])C(=O)[O-]
- N-amidino-L-arginine [N-amidino-L-arginine(1+)]: CHEBI:232086; formula C7H17N6O2, charge 1; SMILES NC(=[NH2+])NCCC[C@H](NC(N)=[NH2+])C(=O)[O-]
- L-ornithine [L-ornithinium(1+)]: CHEBI:46911; formula C5H13N2O2, charge 1; SMILES [NH3+]CCC[C@H]([NH3+])C(=O)[O-]
Reaction SMILES (left to right): NC(=[NH2+])NCCC[C@H]([NH3+])C(=O)[O-].NC(=[NH2+])NCCC[C@H]([NH3+])C(=O)[O-]>>NC(=[NH2+])NCCC[C@H](NC(N)=[NH2+])C(=O)[O-].[NH3+]CCC[C@H]([NH3+])C(=O)[O-]
Status: approved, chemically balanced.

Enzymes curated in Swiss-Prot (2 proteins, 2 organisms):
- Micromonospora sp. (strain ATCC 39149 / NRRL 15099 / SCC 1413): msp-amdt (P0DY14; physiological direction left-to-right; experimental; PMID:27289319)
- Streptomyces mobaraensis (strain ATCC 29032 / DSM 40847 / JCM 4168 / NBRC 13819 / NCIMB 11159 / IPCR 16-22): sm-amdt (M3B4Q3; physiological direction left-to-right; experimental; PMID:27289319)

Literature: PMID:27289319

Enzyme classification: EC 2.1.4.5, arginine amidinotransferase
Cross-references: MetaCyc RXN-24650; KEGG R13429
Rhea entry RHEA:82207.
